Organism: Acinetobacter baumannii (strain ATCC 17978 / DSM 105126 / CIP 53.77 / LMG 1025 / NCDC KC755 / 5377)

Sub-pathway: 5-aminolevulinate from L-glutamyl-tRNA(Glu)
Step 1 of 2: Glutamyl-tRNA reductase, gene hemA (A1S_0837), UniProt A3M2X7, EC 1.2.1.70
  (S)-4-amino-5-oxopentanoate + tRNA(Glu) + NADP(+) = L-glutamyl-tRNA(Glu) + NADPH + H(+) [RHEA:12344]
  Function: Catalyzes the NADPH-dependent reduction of glutamyl-tRNA(Glu) to glutamate 1-semialdehyde (GSA).
  Evidence for the pathway: by sequence model
Step 2 of 2: Glutamate-1-semialdehyde 2,1-aminomutase, gene hemL (A1S_2464), UniProt A3M7I8, EC 5.4.3.8
  (S)-4-amino-5-oxopentanoate = 5-aminolevulinate [RHEA:14265]
  Cofactors: pyridoxal 5'-phosphate
  Location: Cytoplasm
  Evidence for the pathway: by sequence model

Sub-pathway: coproporphyrinogen-III from 5-aminolevulinate
Step 4 of 4: Uroporphyrinogen decarboxylase, gene hemE (A1S_2370), UniProt A3M795, EC 4.1.1.37
  uroporphyrinogen III + 4 H(+) = coproporphyrinogen III + 4 CO2 [RHEA:19865]
  Location: Cytoplasm
  Function: Catalyzes the decarboxylation of four acetate groups of uroporphyrinogen-III to yield coproporphyrinogen-III.
  Evidence for the pathway: by sequence model

Pathway: protoporphyrin-IX biosynthesis (porphyrin-containing compound metabolism) in Acinetobacter baumannii (strain ATCC 17978 / DSM 105126 / CIP 53.77 / LMG 1025 / NCDC KC755 / 5377).
